D-myo-inositol (1,4,5)-trisphosphate biosynthesis

Organism: Mus musculus
Source: MouseCyc (gene list; steps from MetaCyc)

Reactions in order:
1. a CDP-diacylglycerol + myo-inositol => a 1-phosphatidyl-1D-myo-inositol + CMP + H+ (EC 2.7.8.11; 2.7.8.11-RXN)
2. a 1-phosphatidyl-1D-myo-inositol + ATP => a 1-phosphatidyl-1D-myo-inositol 4-phosphate + ADP + H+ (EC 2.7.1.67; 1-PHOSPHATIDYLINOSITOL-KINASE-RXN)
3. a 1-phosphatidyl-1D-myo-inositol 4-phosphate + ATP => a 1-phosphatidyl-1D-myo-inositol 4,5-bisphosphate + ADP + H+ (EC 2.7.1.68; 2.7.1.68-RXN)
4. a 1-phosphatidyl-1D-myo-inositol 5-phosphate + ATP => a 1-phosphatidyl-1D-myo-inositol 4,5-bisphosphate + ADP + H+ (EC 2.7.1.149; 2.7.1.149-RXN)
5. a 1-phosphatidyl-1D-myo-inositol 4,5-bisphosphate + H2O => a 1,2-diacyl-sn-glycerol + D-myo-inositol (1,4,5)-trisphosphate + H+ (EC 3.1.4.11; 3.1.4.11-RXN)
   follows step 3

Genes (24): Pikfyve, Pip5k1a, Pip5k1c, Pip5k1b, Pip5kl1, Pi4kb, Pi4k2b, Pi4k2a, Cdipt, Plcg1, Plcb2, Plcb1, Plcd1, Plce1, Plcb3, Plcd4, Plch2, Plch1, Plcd3, Plcg2, Plcz1, Pip4k2a, Pip4k2c, Pip4k2b

Identifier: PWY-6351
Synonyms: IP3 biosynthesis
Pathway class: Cyclitol Biosynthesis
Part of: superpathway of inositol phosphate compounds
Linked pathways: D-myo-inositol (1,4,5)-trisphosphate -> D-myo-inositol (1,3,4)-trisphosphate biosynthesis; myo-inositol -> myo-inositol biosynthesis
Expected taxonomic range: Eukaryota
